Curated chemical-gene interactions, Comparative Toxicogenomics Database
Organism: Homo sapiens

The compound binds to protein:
- SCN9A (PMID 36077093)

Effects on cell and tissue processes:
- [sodium arsenite affects heterocycle metabolic process] which results in increased abundance of the compound, in Hep G2 Cells (PMID 38734222)

Compound: picaridin (MeSH C483506)
